Pathway: selenocysteinyl-tRNA(Sec) biosynthesis
Organism: Hamiltonella defensa subsp. Acyrthosiphon pisum (strain 5AT)

Class: Aminoacyl-tRNA biosynthesis

Sub-pathway: L-seryl-tRNA(Sec) from L-serine and tRNA(Sec)
Step 1 of 1: Serine--tRNA ligase, gene serS (HDEF_1279), UniProt C4K5T8, EC 6.1.1.11
  tRNA(Ser) + L-serine + ATP = L-seryl-tRNA(Ser) + AMP + diphosphate + H(+) [RHEA:12292]
  tRNA(Sec) + L-serine + ATP = L-seryl-tRNA(Sec) + AMP + diphosphate + H(+) [RHEA:42580]
  Location: Cytoplasm
  Evidence for the pathway: by sequence model
